Reaction: 3-hydroxybenzoyl-CoA (MNXM1307) + NADP(+) (MNXM5) + H2O (WATER) = benzoyl-CoA (MNXM1363941) + H(+) (MNXM1) + O2 (MNXM735438) + NADPH (MNXM738702)
Mass and charge balanced.
Compounds:
- 3-hydroxybenzoyl-CoA (MNXM1307; chebi:57342), C28H36N7O18P3S, charge -4, SMILES CC(C)(COP(=O)([O-])OP(=O)([O-])OC[C@H]1O[C@@H](N2C=NC3=C2N=CN=C3N)[C@H](O)[C@@H]1OP(=O)([O-])[O-])[C@@H](O)C(=O)NCCC(=O)NCCSC(=O)C1=CC(O)=CC=C1
- NADP(+) (MNXM5; chebi:58349), C21H25N7O17P3, charge -3, SMILES NC(=O)C1=CC=C[N+]([C@@H]2O[C@H](COP(=O)([O-])OP(=O)([O-])OC[C@H]3O[C@@H](N4C=NC5=C4N=CN=C5N)[C@H](OP(=O)([O-])[O-])[C@@H]3O)[C@@H](O)[C@H]2O)=C1
- H2O (WATER; mnx:WATER), H2O, charge 0, SMILES [H]O[H]
- benzoyl-CoA (MNXM1363941; chebi:57369), C28H36N7O17P3S, charge -4, SMILES CC(C)(COP(=O)([O-])OP(=O)([O-])OC[C@H]1O[C@@H](N2C=NC3=C2N=CN=C3N)[C@H](O)[C@@H]1OP(=O)([O-])[O-])[C@@H](O)C(=O)NCCC(=O)NCCSC(=O)C1=CC=CC=C1
- H(+) (MNXM1; mnx:PROTON), H, charge 1, SMILES [H+]
- O2 (MNXM735438; chebi:15379), O2, charge 0, SMILES O=O
- NADPH (MNXM738702; chebi:57783), C21H26N7O17P3, charge -4, SMILES NC(=O)C1=CN([C@@H]2O[C@H](COP(=O)([O-])OP(=O)([O-])OC[C@H]3O[C@@H](N4C=NC5=C4N=CN=C5N)[C@H](OP(=O)([O-])[O-])[C@@H]3O)[C@@H](O)[C@H]2O)C=CC1

The same reaction in each source database:
- KEGG: Benzoyl-CoA + Oxygen + NADPH + H+ <=> 3-Hydroxybenzoyl-CoA + NADP+ + H2O
- MetaCyc: benzoyl-CoA + dioxygen + NADPH + H+ => 3-hydroxybenzoyl-CoA + H2O + NADP+
- Rhea: benzoyl-CoA + NADPH + O2 + H(+) = 3-hydroxybenzoyl-CoA + NADP(+) + H2O
- ModelSEED: NADPH + O2 + H+ + Benzoyl-CoA = H2O + NADP + 3-Hydroxybenzoyl-CoA

Names: benzoyl-CoA,NADPH:oxygen oxidoreductase (3-hydroxylating); R02449; benzoyl-CoA 3-hydroxylase; benzoyl-CoA 3-monooxygenase
EC numbers: 1.14.13.58 (benzoyl-CoA 3-monooxygenase)
Source identifiers: KEGG R02449, MetaCyc 1.14.13.58-RXN, Rhea 23216, ModelSEED rxn01771
MetaNetX MNXR107513
